L-asparagine biosynthesis in Streptococcus pyogenes serotype M3 (strain ATCC BAA-595 / MGAS315)

Class: Amino-acid biosynthesis

Sub-pathway: L-asparagine from L-aspartate (ammonia route)
Step 1 of 1: Aspartate--ammonia ligase, gene asnA (SpyM3_1190), UniProt P0CZ84, EC 6.3.1.1
  L-aspartate + NH4(+) + ATP = L-asparagine + AMP + diphosphate + H(+) [RHEA:11372]
  Location: Cytoplasm
  Evidence for the pathway: by sequence model
